set9
Schizosaccharomyces pombe, Gene Ontology annotations (PomBase)

Regulator gene: SPCC4B3.12, histone lysine H4-K20 methyltransferase Set9

Targets (3):
- hhf1 (SPAC1834.03c), histone H4 h4.1: target of histone H4K20 trimethyltransferase activity, experiment, during or as part of mitotic G2 DNA damage checkpoint signaling, PMID 15550243
- hhf3 (SPBC1105.12), histone H4 h4.3: target of histone H4K20 trimethyltransferase activity, experiment, during or as part of mitotic G2 DNA damage checkpoint signaling, PMID 15550243
- hhf2 (SPBC8D2.03c), histone H4 h4.2: target of histone H4K20 trimethyltransferase activity, experiment, during or as part of mitotic G2 DNA damage checkpoint signaling, PMID 15550243
